Relations of Homo sapiens NFE2L3P2 in Comparative Toxicogenomics Database, through Pathway Commons

NFE2L3P2 is affected by valproic acid [PMID 29154799].